Relations between molecules in a Homo sapiens pathway from PathBank.
These relations were computed from reaction records, so a cited paper may support only one of the underlying steps.

ALDH1A1 catalyses a step that precedes the step catalysed by CYP26A1 [PMID 12091498, 17460545, 25492813, 27793605]; CYP2A13, CYP2A6, CYP2A7, CYP2B6, CYP3A43, CYP3A5, CYP3A7, DNAJB11, ERP29, HSPA5, PDIA2, PDIA4, PDIA6, PPIB, SDF2L1, UGT1A1; CYP3A4 [PMID 10874126, 27793605].
ALDH1A2 catalyses a step that precedes the step catalysed by CYP26A1 [PMID 10862743, 12091498, 12547725, 16166285, 16368932, 16818722 and 6 more]; CYP2A13, CYP2A6, CYP2A7, CYP2B6, CYP3A43, CYP3A5, CYP3A7, DNAJB11, ERP29, HSPA5, PDIA2, PDIA4, PDIA6, PPIB, SDF2L1, UGT1A1; CYP3A4 [PMID 10862743, 10874126, 12547725, 16166285, 16368932, 16818722 and 4 more].
AWAT1 catalyses a step that precedes the step catalysed by PNPLA4, RPE65.
DGAT1 catalyses a step that precedes the step catalysed by PNPLA4 [PMID 11481335, 11672446, 14521909, 15364929, 17603008]; RPE65.
DHRS4 catalyses a step that precedes the step catalysed by ALDH1A1, ALDH1A2.
LRAT catalyses a step that precedes the step catalysed by PNPLA4 [PMID 1503811, 14596594, 15474300, 15955102]; RPE65 [PMID 9920938, 15186777, 15314061, 16828753, 18316031, 19049981 and 3 more].
PNPLA4 catalyses a step that precedes the step catalysed by ALDH1A1, ALDH1A2, AWAT1, CYP26A1, RETSAT; DGAT1 [PMID 11481335, 11672446, 14521909, 15364929, 17603008]; LRAT [PMID 1503811, 14596594, 15474300, 15955102]; RDH11 [PMID 1503811, 12226107, 12372410, 12407145, 15258582, 15322982 and 1 more].
RDH11 catalyses a step that precedes the step catalysed by ALDH1A1, ALDH1A2, AWAT1, DGAT1; LRAT [PMID 1503811, 12226107, 12372410, 12407145, 14596594, 15258582 and 2 more].
RPE65 catalyses a step that precedes the step catalysed by AWAT1, DGAT1, LRAT.
Lecithin is consumed under control of LRAT.
DG(16:1(9Z)/22:0/0:0) is consumed under control of PNPLA4.
electron donor is consumed under control of DNAJB11, ERP29, HSPA5, PDIA2, PDIA4, PDIA6, PPIB, RETSAT, SDF2L1, UGT1A1.
acetyl-CoA is consumed under control of AWAT1, DGAT1.
all-trans-retinoic acid is consumed under control of CYP26A1 [PMID 9716180, 10823918, 11181079, 12091498, 12711469, 14532297 and 12 more]; CYP2A13, CYP2A6, CYP2A7, CYP2B6, CYP3A43, CYP3A5, DNAJB11, ERP29, HSPA5, PDIA2, PDIA4, PDIA6, PPIB, SDF2L1, UGT1A1; CYP3A4 [PMID 10874126]; CYP3A7 [PMID 16041241].
11-cis-retinal is consumed under control of ADH1A, DHRS3, DHRS4, DHRS9, RDH16, RDH8; RDH11, RDH12 [PMID 1503811, 12226107, 12372410, 15258582, 15322982].
11-cis-retinol is consumed under control of AWAT1, DGAT1, LRAT.
all-trans-retinol is consumed under control of ALDH1A1, ALDH1A2, AWAT1, CYP26A1, DGAT1; LRAT [PMID 9920938, 11381255, 15314061, 16939223, 17011878, 18055821 and 2 more]; RDH11 [PMID 1503811, 12226107, 12372410, 12435598, 15258582, 15322982]; RETSAT [PMID 15358783, 19139408].
beta-carotene is consumed under control of BCO1 [PMID 1503811, 10799297, 11401432, 17951468, 18295589].
all-trans-retinyl ester is consumed under control of PNPLA4; RPE65 [PMID 19490105].
all-trans-4-hydroxyretinoic acid is consumed under control of CYP26A1 [PMID 25492813].
9-cis-retinol is consumed under control of DHRS4, RDH11.
9-cis-retinal is consumed under control of ALDH1A1, ALDH1A2, DHRS4, RDH11.
Lecithin is used to produce all-trans-retinyl ester, all-trans-retinyl palmitate, choline alfoscerate.
DG(16:1(9Z)/22:0/0:0) is used to produce TG(16:1(9Z)/22:0/16:1(9Z)), all-trans-retinol.
electron donor is used to produce 1-O-all-trans-retinoyl-beta-glucuronic acid, acceptor, all-trans-13,14-dihydroretinol.
acetyl-CoA is used to produce Coenzyme A, all-trans-retinyl ester, all-trans-retinyl palmitate.
all-trans-retinoic acid is used to produce 1-O-all-trans-retinoyl-beta-glucuronic acid, 5,6-epoxyretinoic acid, 9-cis-retinoic acid, acceptor, all-trans-18-hydroxyretinoic acid; all-trans-4-hydroxyretinoic acid [PMID 9716180, 10823918, 11181079, 12711469].
11-cis-retinal is used to produce 11-cis-retinol [PMID 1503811, 7836368, 12226107, 12372410, 15258582, 15322982]; all-trans-retinal.
11-cis-retinol is used to produce Coenzyme A, all-trans-retinyl palmitate, choline alfoscerate.
all-trans-retinol is used to produce 9-cis-retinol, Coenzyme A, acceptor, all-trans-4-oxoretinol, all-trans-retinoic acid, all-trans-retinyl ester, choline alfoscerate; all-trans-retinal [PMID 1889753, 2935875, 3013304, 9228021, 9677409, 10329026 and 2 more]; all-trans-13,14-dihydroretinol [PMID 15358783, 19139408].
beta-carotene is used to produce all-trans-retinal [PMID 18295589].
Bathorhodopsin is used to produce Lumirhodopsin.
Iodopsin is used to produce 11-cis-retinal.
all-trans-retinyl ester is used to produce 11-cis-retinol, TG(16:1(9Z)/22:0/16:1(9Z)), all-trans-retinol, fatty acid.
all-trans-4-hydroxyretinoic acid is used to produce all-trans-4-oxoretinoic acid.
Lumirhodopsin is used to produce Metarhodopsin.
Metarhodopsin is used to produce all-trans-retinal.
9-cis-retinol is used to produce 9-cis-retinal.
9-cis-retinal is used to produce 9-cis-retinoic acid [PMID 11007799]; 9-cis-retinol.
Each of ADH1A, DHRS9, RDH16 controls production of all-trans-retinal [PMID 1889753, 2935875, 3013304, 9228021, 9677409, 10329026 and 2 more].
ALDH1A1 controls production of all-trans-retinoic acid [PMID 8493914, 18805086, 23220587, 27793605]; 9-cis-retinoic acid.
ALDH1A2 controls production of all-trans-retinoic acid [PMID 8493914, 10862743, 12547725, 16166285, 16368932, 16818722 and 6 more]; 9-cis-retinoic acid.
Each of AWAT1, DGAT1 controls production of Coenzyme A, all-trans-retinyl ester, all-trans-retinyl palmitate.
BCO1 controls production of all-trans-retinal [PMID 17951468, 18295589].
CYP26A1 controls production of all-trans-18-hydroxyretinoic acid, all-trans-4-oxoretinol; all-trans-4-hydroxyretinoic acid [PMID 9716180, 10823918, 11181079, 12091498, 12711469, 14532297 and 4 more]; all-trans-4-oxoretinoic acid [PMID 12091498, 17460545, 25492813].
Each of CYP2A13, CYP2A6, CYP2A7, CYP2B6, CYP3A4, CYP3A43, CYP3A5, CYP3A7 controls production of 5,6-epoxyretinoic acid.
Each of DHRS3, RDH12, RDH8 controls production of all-trans-retinal.
DHRS4 controls production of 9-cis-retinal, 9-cis-retinol, all-trans-retinal.
Each of DNAJB11, ERP29, HSPA5, PDIA2, PDIA4, PDIA6, PPIB, SDF2L1 controls production of 1-O-all-trans-retinoyl-beta-glucuronic acid, acceptor.
LRAT controls production of choline alfoscerate; all-trans-retinyl palmitate [PMID 9920938, 15314061, 16939223, 21774515]; all-trans-retinyl ester [PMID 9920938].
PNPLA4 controls production of TG(16:1(9Z)/22:0/16:1(9Z)); all-trans-retinol [PMID 16741517, 17603008, 19181555].
RDH11 controls production of 11-cis-retinol [PMID 1503811, 12226107, 12372410, 15258582, 15322982]; 9-cis-retinal, 9-cis-retinol, all-trans-retinal.
RETSAT controls production of acceptor; all-trans-13,14-dihydroretinol [PMID 15358783, 19139408].
RPE65 controls production of 11-cis-retinol [PMID 15186777, 19049981, 19490105, 21493626]; fatty acid [PMID 19490105].
UGT1A1 controls production of acceptor; 1-O-all-trans-retinoyl-beta-glucuronic acid [PMID 10702251].
Each of Lecithin, acetyl-CoA reacts with 11-cis-retinol, all-trans-retinol.
DG(16:1(9Z)/22:0/0:0) reacts with all-trans-retinyl ester.
electron donor reacts with all-trans-retinoic acid, all-trans-retinol.
Found in complexes with one another: DNAJB11, ERP29, HSPA5, PDIA2, PDIA4, PDIA6, PPIB, SDF2L1, UGT1A1.
Found in complexes with one another: CYP2A13, CYP2A6, CYP2A7, CYP2B6, CYP3A4, CYP3A43, CYP3A5, CYP3A7.

Genes (35): ADH1A, ALDH1A1, ALDH1A2, AWAT1, BCO1, CYP26A1, CYP2A13, CYP2A6, CYP2A7, CYP2B6, CYP3A4, CYP3A43, CYP3A5, CYP3A7, DGAT1, DHRS3, DHRS4, DHRS9, DNAJB11, ERP29, HSPA5, LRAT, PDIA2, PDIA4, PDIA6, PNPLA4, PPIB, RDH11, RDH12, RDH16, RDH8, RETSAT, RPE65, SDF2L1, UGT1A1
Small molecules (31): 1-O-all-trans-retinoyl-beta-glucuronic acid; 11-cis-retinal; 11-cis-retinol; 5,6-epoxyretinoic acid; 9-cis-retinal; 9-cis-retinoic acid; 9-cis-retinol; Bathorhodopsin; Coenzyme A; DG(16:1(9Z)/22:0/0:0); Iodopsin; Lecithin; Lumirhodopsin; Metarhodopsin; TG(16:1(9Z)/22:0/16:1(9Z)); acceptor; acetyl-CoA; all-trans-13,14-dihydroretinol; all-trans-18-hydroxyretinoic acid; all-trans-4-hydroxyretinoic acid; all-trans-4-oxoretinoic acid; all-trans-4-oxoretinol; all-trans-retinal; all-trans-retinoic acid; all-trans-retinol; all-trans-retinyl ester; all-trans-retinyl palmitate; beta-carotene; choline alfoscerate; electron donor; fatty acid

Pathway: Retinol Metabolism